# AgaR regulon

Organism: Psychromonas sp. CNPT3
Source: RegPrecise 3
Regulator type: Transcription factor
Regulation mode: repressor
Size: 4 genes in 2 operons
Method: comparative genomics reconstruction; positions are relative to the first gene's start codon

Regulated operons:
Operon agaR
  Sites: ACAATAAAATGAAAG at -221 (score -1); AAAACAAAACGAAAG at -201 (score -0.4); AAAAGGAAATGAAAG at -143 (score -0.7)
  agaR (PCNPT3_13671): N-acetylgalactosamine-6-phosphate deacetylase (EC 3.5.1.25)
Operon agaV-agaW-agaE
  Sites: CTTTCATTTCCTTTT at -206 (score 5.4); CTTTCGTTTTGTTTT at -148 (score 5.8); CTTTCATTTTATTGT at -128 (score 5)
  agaV (PCNPT3_13666): PTS system, N-acetylgalactosamine-specific IIB component (EC 2.7.1.69)
  agaW (PCNPT3_13661): PTS system, N-acetylgalactosamine-specific IIC component (EC 2.7.1.69)
  agaE (PCNPT3_13656): PTS system, N-acetylgalactosamine-specific IID component (EC 2.7.1.69)

Biological process: N-acetylgalactosamine utilization
Effector: N-acetylgalactosamine-6-phosphate; Galactosamine-6-phosphate
Regulator family: DeoR
Regulator locus tag: PCNPT3_13671
Regulog: AgaR - Psychromonadaceae/Aeromonadales
